EC 6.3.2.49: L-alanine-L-anticapsin ligase (BRENDA) (part 1 of 2)
Reaction: ATP + L-alanine + L-anticapsin = ADP + phosphate + bacilysin
Class: Ligases > Forming carbon-nitrogen bonds > Acid—amino-acid ligases (peptide synthases)
Synonyms: alanine-anticapsin ligase, BacD, BL00235, BSU37710, L-Ala-L-aniticapsin ligase, L-alanine-L-aniticapsin ligase, L-amino acid alpha-ligase, L-amino acid ligase, L-amino-acid ligase, LAL, LAL BL00235, RSp1486a, TabS, YwfE
BRENDA pathways: bacilysin biosynthesis
MetaCyc pathways: bacilysin biosynthesis
KEGG pathways: beta-Alanine metabolism

Tabata, K.; Ikeda, H.; Hashimoto, S. ywf in Bacillus subtilis codes for a novel enzyme, L-amino acid ligase (2005), J. Bacteriol., 187, 5195-5202.
Organisms: Bacillus subtilis, Bacillus subtilis 168
Protein: bacD (P39641) [Bacillus subtilis, Bacillus subtilis 168]
Substrates and products: ATP + L-alanine + L-glutamine -> ADP + phosphate + L-alanyl-L-glutamine (GTP does not substitute for ATP) [Bacillus subtilis, Bacillus subtilis 168]; while the enzyme has extremely broad substrate specificity, some preferences are observed; the enzyme does not accept highly charged amino acids such as Lys, Arg, Glu, and Asp. The enzyme does not react with secondary amines such as Pro. The N-terminal residue of the dipeptide formed seems to be limited to Ala, Gly, Ser, Thr, and Met whereas the C-terminal residue seems to allow for a wider array of amino acids; and Ala and Ser seems to be most preferred for the N-terminal residue while Met and Phe seems to be preferred for the C-terminus. The enzyme does not react with D-Ala, D-serine, or D-phenylalanine [Bacillus subtilis, Bacillus subtilis 168]
Metals and ions: Mg2+ (Mg2+ or Mn2+ is essential for activity) [Bacillus subtilis]; Mn2+ (Mg2+ or Mn2+ is essential for activity) [Bacillus subtilis]
Inhibitors (-): CdSO4 (2 mM, complete inhibition) [Bacillus subtilis]; ZnSO4 (2 mM, complete inhibition) [Bacillus subtilis]
KM: 0.07 mM for L-glutamine (pH 9.0, 37°C) [Bacillus subtilis]; 0.42 mM for ATP (pH 9.0, 37°C) [Bacillus subtilis]; 105 mM for L-alanine (pH 9.0, 37°C) [Bacillus subtilis]
Subunits: x * 53000, SDS-PAGE [Bacillus subtilis]
Molecular weight: 53000 Da (x * 53000, SDS-PAGE) [Bacillus subtilis]
pH optimum: 9.5 [Bacillus subtilis]
pH range: 8.5-10.5 (pH 8.5: about 70% of maximal activity, pH 10.5: about 35% of maximal activity) [Bacillus subtilis]
Temperature optimum: 37 °C [Bacillus subtilis]
Temperature range: 25-45 °C (25°C: about 70% of maximal activity, 45°C: about 55% of maximal activity) [Bacillus subtilis]
Cloning: expression in Escherichia coli [Bacillus subtilis]
Names used: YwfE [Bacillus subtilis]

Tabata, K.; Hashimoto, S. Fermentative production of L-alanyl-L-glutamine by a metabolically engineered Escherichia coli strain expressing L-amino acid alpha-ligase (2007), Appl. Environ. Microbiol., 73, 6378-6385.
Organisms: Bacillus subtilis
Application: synthesis (fermentative production of L-alanyl-L-glutamine by a metabolically engineered Escherichia coli strain expressing L-amino acid alpha-ligase)

Kino, K.; Nakazawa, Y.; Yagasaki, M. Dipeptide synthesis by L-amino acid ligase from Ralstonia solanacearum (2008), Biochem. Biophys. Res. Commun., 371, 536-540.
Organisms: Ralstonia solanacearum, Ralstonia solanacearum JCM 10489
Protein: B2DEW2 (gene lal) [Ralstonia solanacearum, Ralstonia solanacearum JCM 10489]
Natural substrates and products: ATP + an L-amino acid + an L-amino acid -> ADP + phosphate + L-aminoacyl-L-amino acid [Ralstonia solanacearum, Ralstonia solanacearum JCM 10489]
Substrates and products: ATP + an L-amino acid + an L-amino acid -> ADP + phosphate + L-aminoacyl-L-amino acid (substrate and dipeptide formation specificity analysis, the enzyme shows high activity with L-Phe, L-Met, and L-His, detailed overview. RSp1486a exhibits different substrate specificity from Bacillus subtilus Lal, and preferably synthesizes hetero-dipeptides where a more bulky amino acid is placed at the N-terminus and a less bulky amino acid is placed at the C-terminus in contrast to those synthesized by Bacillus subtilus Lal, overview) [Ralstonia solanacearum, Ralstonia solanacearum JCM 10489]
Cofactors: ATP [Ralstonia solanacearum]
Metals and ions: Mg2+ [Ralstonia solanacearum]
KM: Michaelis-Menten kinetics [Ralstonia solanacearum]
Subunits: x * 49500, recombinant His-tagged enzyme, SDS-PAGE [Ralstonia solanacearum]
Molecular weight: 49500 Da (x * 49500, recombinant His-tagged enzyme, SDS-PAGE) [Ralstonia solanacearum]
pH optimum: 8 (assay at) [Ralstonia solanacearum]
pH range: 6-10 [Ralstonia solanacearum]
Temperature optimum: 37 °C (assay at) [Ralstonia solanacearum]
Cloning: gene lal, expression of His-tagged enzyme in Escherichia coli [Ralstonia solanacearum]
Purification: recombinant His-tagged enzyme from Escherichia coli [Ralstonia solanacearum]
Names used: LAL [Ralstonia solanacearum]; RSp1486a [Ralstonia solanacearum]

Kino, K.; Noguchi, A.; Nakazawa, Y.; Yagasaki, M. A novel L-amino acid ligase from Bacillus licheniformis (2008), J. Biosci. Bioeng., 106, 313-315.
Organisms: Bacillus licheniformis, Bacillus licheniformis NBRC12200
Protein: gene BL00235 [Bacillus licheniformis, Bacillus licheniformis NBRC12200]
Natural substrates and products: ATP + L-leucine + an L-amino acid -> ADP + phosphate + L-leucyl-L-amino acid (the enzyme catalyzes the formation of an alpha-peptide bond in unprotected L-amino acids in an ATP-dependent manner, the substrate specificity of BL00235 is strict, only methionine or leucine are accepted as dipeptide N-terminal residues, overview) [Bacillus licheniformis, Bacillus licheniformis NBRC12200]; ATP + L-methionine + an L-amino acid -> ADP + phosphate + L-methionyl-L-amino acid (the enzyme catalyzes the formation of an alpha-peptide bond in unprotected L-amino acids in an ATP-dependent manner, the substrate specificity of BL00235 is strict, only methionine or leucine are accepted as dipeptide N-terminal residues, overview) [Bacillus licheniformis, Bacillus licheniformis NBRC12200]
Substrates and products: ATP + L-asparagine + L-methionine -> ADP + phosphate + L-asparaginyl-L-methionine [Bacillus licheniformis, Bacillus licheniformis NBRC12200]; ATP + L-leucine + L-alanine -> ADP + phosphate + L-leucyl-L-alanine [Bacillus licheniformis, Bacillus licheniformis NBRC12200]; ATP + L-methionine + glycine -> ADP + phosphate + L-methionyl-glycine [Bacillus licheniformis]; ATP + L-methionine + L-alanine -> ADP + phosphate + L-methionyl-L-alanine (best substrate combination) [Bacillus licheniformis]; ATP + L-methionine + L-cysteine -> ADP + phosphate + L-methionyl-L-cysteine [Bacillus licheniformis]; ATP + L-methionine + L-leucine -> ADP + phosphate + L-methionyl-L-leucine [Bacillus licheniformis]; ATP + L-methionine + L-methionine -> ADP + phosphate + L-methionyl-L-methionine [Bacillus licheniformis]; ATP + L-serine + L-methionine -> ADP + phosphate + L-seryl-L-methionine [Bacillus licheniformis]; ATP + L-threonine + L-methionine -> ADP + phosphate + L-threonyl-L-methionine [Bacillus licheniformis]; the enzyme catalyzes the formation of an alpha-peptide bond in unprotected L-amino acids in an ATP-dependent manner, the substrate specificity of BL00235 is very strict, overview [Bacillus licheniformis, Bacillus licheniformis NBRC12200]
Cofactors: ATP [Bacillus licheniformis]
Metals and ions: Mg2+ [Bacillus licheniformis]
pH optimum: 9 [Bacillus licheniformis]
Temperature optimum: 37 °C [Bacillus licheniformis]
Cloning: expression of His6-tagged enzyme in Escherichia coli strain BL21(DE3) [Bacillus licheniformis]
Purification: recombinant His6-tagged enzyme from Escherichia coli strain BL21(DE3) by nickel affinity chromatography and gel filtration [Bacillus licheniformis]
Names used: BL00235 [Bacillus licheniformis]; L-amino acid ligase [Bacillus licheniformis]

Kino, K.; Arai, T.; Tateiwa, D. A novel L-amino acid ligase from Bacillus subtilis NBRC3134 catalyzed oligopeptide synthesis (2010), Biosci. Biotechnol. Biochem., 74, 129-134.
Organisms: Bacillus subtilis, Bacillus subtilis NBRC3134
Protein: C0STU2 (NBRC3134) [Bacillus subtilis, Bacillus subtilis NBRC3134]
Substrates and products: ATP + an L-amino acid + an L-amino acid -> ADP + phosphate + L-aminoacyl-L-amino acid (assay at pH 8.0, 30°C) [Bacillus subtilis, Bacillus subtilis NBRC3134]
Metals and ions: Mg2+ (required for enzyme activity) [Bacillus subtilis]
Function: physiological function (involved in rhizocticin biosynthesis) [Bacillus subtilis]
pH optimum: 8 (assay at) [Bacillus subtilis]
pH range: 9-9.5 (enzyme activity decreased sharply above pH 10.0) [Bacillus subtilis]
Temperature optimum: 40 °C [Bacillus subtilis]
Temperature range: 20-50 °C (significant decrease in activity above 45°C) [Bacillus subtilis]
Cloning: expression in Escherichia coli BL21 [Bacillus subtilis]
Names used: L-amino acid ligase [Bacillus subtilis]

Senoo, A.; Tabata, K.; Yonetani, Y.; Yagasaki, M. Identification of novel L-amino acid alpha-ligases through hidden markov model-based profile analysis (2010), Biosci. Biotechnol. Biochem., 74, 415-418.
Organisms: Actinobacillus pleuropneumoniae, Streptococcus mutans, Photorhabdus laumondii subsp. laumondii, Streptococcus pneumoniae, Treponema denticola
Protein: plu1218 (Q7N7D2) [Photorhabdus laumondii subsp. laumondii]; SP_0885 (A0A0H2UPI3) [Streptococcus pneumoniae]; TDE_2209 (Q73KK9) [Treponema denticola]
Substrates and products: ATP + 2 L-cysteine -> ADP + phosphate + L-cysteinyl-L-cysteine (assay at pH 8.0, 37°C) [Streptococcus mutans]; ATP + alanine + alanine -> ADP + phosphate + L-alanyl-L-alanine (assay at pH 8.0, 37°C) [Streptococcus mutans]; ATP + arginine + histidine -> ADP + phosphate + L-arginyl-L-histidine (assay at pH 8.0, 37°C) [Actinobacillus pleuropneumoniae]; ATP + arginine + methionine -> ADP + phosphate + L-arginyl-L-methionine (assay at pH 8.0, 37°C) [Actinobacillus pleuropneumoniae]; ATP + arginine + phenylalanine -> ADP + phosphate + L-arginyl-L-phenylalanine (assay at pH 8.0, 37°C) [Streptococcus mutans, Actinobacillus pleuropneumoniae, Streptococcus pneumoniae]; ATP + arginine + tryptophan -> ADP + phosphate + L-arginyl-L-tryptophan (assay at pH 8.0, 37°C) [Actinobacillus pleuropneumoniae, Streptococcus pneumoniae]; ATP + arginine + tyrosine -> ADP + phosphate + L-arginyl-L-tyrosine (assay at pH 8.0, 37°C) [Actinobacillus pleuropneumoniae]; ATP + cysteine + alanine -> ADP + phosphate + L-cysteinyl-L-alanine (assay at pH 8.0, 37°C) [Streptococcus mutans]; ATP + cysteine + glutamic acid -> ADP + phosphate + ? (assay at pH 8.0, 37°C) [Treponema denticola, Photorhabdus laumondii subsp. laumondii]; ATP + cysteine + serine -> ADP + phosphate + L-cysteinyl-L-serine (assay at pH 8.0, 37°C) [Streptococcus mutans]; ATP + cysteine + threonine -> ADP + phosphate + L-cysteinyl-L-threonine (assay at pH 8.0, 37°C) [Streptococcus mutans]; ATP + glutamic acid + leucine -> ADP + phosphate + ? (assay at pH 8.0, 37°C) [Actinobacillus pleuropneumoniae]; ATP + glutamine + glutamic acid -> ADP + phosphate + ? (assay at pH 8.0, 37°C) [Photorhabdus laumondii subsp. laumondii]; ATP + glutamine + phenylalanine -> ADP + phosphate + L-glutaminyl-L-phenylalanine (assay at pH 8.0, 37°C) [Photorhabdus laumondii subsp. laumondii]; ATP + glycine + L-proline -> ADP + phosphate + glycyl-L-proline (assay at pH 8.0, 37°C) [Treponema denticola]; ATP + histidine + alanine -> ADP + phosphate + L-histidyl-L-alanine (assay at pH 8.0, 37°C) [Streptococcus mutans, Actinobacillus pleuropneumoniae]; ATP + histidine + asparagine -> ADP + phosphate + L-histidyl-L-asparagine (assay at pH 8.0, 37°C) [Actinobacillus pleuropneumoniae]; ATP + histidine + cysteine -> ADP + phosphate + L-histidyl-L-cysteine (assay at pH 8.0, 37°C) [Streptococcus mutans, Actinobacillus pleuropneumoniae]; ATP + histidine + glutamine -> ADP + phosphate + L-histidyl-L-glutamine (assay at pH 8.0, 37°C) [Actinobacillus pleuropneumoniae]; ATP + histidine + histidine -> ADP + phosphate + L-histidyl-L-histidine (assay at pH 8.0, 37°C) [Actinobacillus pleuropneumoniae]; ATP + histidine + methionine -> ADP + phosphate + L-histidyl-L-methionine (assay at pH 8.0, 37°C) [Actinobacillus pleuropneumoniae]; ATP + histidine + phenylalanine -> ADP + phosphate + L-histidyl-L-phenylalanine (assay at pH 8.0, 37°C) [Actinobacillus pleuropneumoniae, Streptococcus pneumoniae]; ATP + histidine + proline -> ADP + phosphate + L-histidyl-L-proline (assay at pH 8.0, 37°C) [Treponema denticola, Streptococcus pneumoniae]; ATP + histidine + serine -> ADP + phosphate + L-histidyl-L-serine (assay at pH 8.0, 37°C) [Streptococcus mutans, Actinobacillus pleuropneumoniae]; ATP + histidine + tryptophan -> ADP + phosphate + L-histidyl-L-tryptophan (assay at pH 8.0, 37°C) [Actinobacillus pleuropneumoniae]; ATP + histidine + valine -> ADP + phosphate + L-histidyl-L-valine (assay at pH 8.0, 37°C) [Actinobacillus pleuropneumoniae]; ATP + isoleucine + alanine -> ADP + phosphate + L-isoleucyl-L-alanine (assay at pH 8.0, 37°C) [Streptococcus mutans]; ATP + isoleucine + cysteine -> ADP + phosphate + L-isoleucyl-L-cysteine (assay at pH 8.0, 37°C) [Streptococcus mutans]; ATP + isoleucine + serine -> ADP + phosphate + L-isoleucyl-L-serine (assay at pH 8.0, 37°C) [Streptococcus mutans]; ATP + L-asparagine + L-leucine -> ADP + phosphate + L-asparaginyl-L-leucine (assay at pH 8.0, 37°C) [Actinobacillus pleuropneumoniae]; ATP + L-asparagine + L-phenylalanine -> ADP + phosphate + L-asparaginyl-L-phenylalanine (assay at pH 8.0, 37°C) [Streptococcus mutans, Actinobacillus pleuropneumoniae]
Substrates and products: ATP + L-asparagine + L-tryptophan -> ADP + phosphate + L-asparaginyl-L-tryptophan (assay at pH 8.0, 37°C) [Actinobacillus pleuropneumoniae]; ATP + L-cysteine + glycine -> ADP + phosphate + L-cysteinyl-glycine (assay at pH 8.0, 37°C) [Streptococcus mutans]; ATP + L-glutamine + L-alanine -> ADP + phosphate + L-glutaminyl-L-alanine (assay at pH 8.0, 37°C) [Streptococcus mutans]; ATP + L-glutamine + L-leucine -> ADP + phosphate + L-glutaminyl-L-leucine (assay at pH 8.0, 37°C) [Actinobacillus pleuropneumoniae]; ATP + L-glutamine + L-methionine -> ADP + phosphate + L-glutaminyl-L-methionine (assay at pH 8.0, 37°C) [Actinobacillus pleuropneumoniae]; ATP + L-glutamine + L-phenylalanine -> ADP + phosphate + L-glutaminyl-L-phenylalanine (assay at pH 8.0, 37°C) [Streptococcus mutans, Actinobacillus pleuropneumoniae]; ATP + L-glutamine + L-tryptophan -> ADP + phosphate + L-glutaminyl-L-tryptophan (assay at pH 8.0, 37°C) [Actinobacillus pleuropneumoniae]; ATP + L-histidine + glycine -> ADP + phosphate + L-histidyl-glycine (assay at pH 8.0, 37°C) [Actinobacillus pleuropneumoniae]; ATP + L-leucine + glycine -> ADP + phosphate + L-leucyl-glycine (assay at pH 8.0, 37°C) [Streptococcus mutans, Actinobacillus pleuropneumoniae, Streptococcus pneumoniae]; ATP + L-methionine + glycine -> ADP + phosphate + L-methionyl-glycine (assay at pH 8.0, 37°C) [Streptococcus mutans, Actinobacillus pleuropneumoniae]; ATP + L-phenylalanine + glycine -> ADP + phosphate + L-phenylalanyl-glycine (assay at pH 8.0, 37°C) [Streptococcus mutans, Actinobacillus pleuropneumoniae, Streptococcus pneumoniae]; ATP + L-tryptophan + glycine -> ADP + phosphate + L-tryptophanyl-glycine (assay at pH 8.0, 37°C) [Actinobacillus pleuropneumoniae, Streptococcus pneumoniae]; ATP + L-tyrosine + glycine -> ADP + phosphate + L-tyrosinyl-glycine (assay at pH 8.0, 37°C) [Actinobacillus pleuropneumoniae]; ATP + leucine + alanine -> ADP + phosphate + L-leucyl-L-alanine (assay at pH 8.0, 37°C) [Streptococcus mutans]; ATP + leucine + cysteine -> ADP + phosphate + L-leucyl-L-cysteine (assay at pH 8.0, 37°C) [Streptococcus mutans, Actinobacillus pleuropneumoniae]; ATP + leucine + serine -> ADP + phosphate + L-leucyl-L-serine (assay at pH 8.0, 37°C) [Streptococcus mutans]; ATP + leucine + threonine -> ADP + phosphate + L-leucyl-L-threonine (assay at pH 8.0, 37°C) [Streptococcus mutans]; ATP + lysine + histidine -> ADP + phosphate + L-lysyl-L-histidine (assay at pH 8.0, 37°C) [Actinobacillus pleuropneumoniae]; ATP + lysine + phenylalanine -> ADP + phosphate + L-lysyl-L-phenylalanine (assay at pH 8.0, 37°C) [Actinobacillus pleuropneumoniae]; ATP + methionine + alanine -> ADP + phosphate + L-methionyl-L-alanine (assay at pH 8.0, 37°C) [Streptococcus mutans]; ATP + methionine + cysteine -> ADP + phosphate + L-methionyl-L-cysteine (assay at pH 8.0, 37°C) [Streptococcus mutans, Actinobacillus pleuropneumoniae]; ATP + methionine + isoleucine -> ADP + phosphate + L-methionyl-L-isoleucine (assay at pH 8.0, 37°C) [Actinobacillus pleuropneumoniae]; ATP + methionine + leucine -> ADP + phosphate + L-methionyl-L-leucine (assay at pH 8.0, 37°C) [Actinobacillus pleuropneumoniae]; ATP + methionine + methionine -> ADP + phosphate + L-methionyl-L-methionine (assay at pH 8.0, 37°C) [Actinobacillus pleuropneumoniae]; ATP + methionine + serine -> ADP + phosphate + L-methionyl-L-serine (assay at pH 8.0, 37°C) [Streptococcus mutans]; ATP + methionine + threonine -> ADP + phosphate + L-methionyl-L-threonine (assay at pH 8.0, 37°C) [Streptococcus mutans]; ATP + methionine + valine -> ADP + phosphate + L-methionyl-L-valine (assay at pH 8.0, 37°C) [Actinobacillus pleuropneumoniae]; ATP + phenylalanine + alanine -> ADP + phosphate + L-phenylalanyl-L-alanine (assay at pH 8.0, 37°C) [Streptococcus mutans, Actinobacillus pleuropneumoniae]; ATP + phenylalanine + cysteine -> ADP + phosphate + L-phenylalanyl-L-cysteine (assay at pH 8.0, 37°C) [Streptococcus mutans, Actinobacillus pleuropneumoniae, Streptococcus pneumoniae]
Substrates and products: ATP + phenylalanine + isoleucine -> ADP + phosphate + L-phenylalanyl-L-isoleucine (assay at pH 8.0, 37°C) [Actinobacillus pleuropneumoniae]; ATP + phenylalanine + methionine -> ADP + phosphate + L-phenylalanyl-L-methionine (assay at pH 8.0, 37°C) [Streptococcus mutans, Actinobacillus pleuropneumoniae]; ATP + phenylalanine + phenylalanine -> ADP + phosphate + L-phenylalanyl-L-phenylalanine (assay at pH 8.0, 37°C) [Actinobacillus pleuropneumoniae, Streptococcus pneumoniae]; ATP + phenylalanine + serine -> ADP + phosphate + L-phenylalanyl-L-serine (assay at pH 8.0, 37°C) [Streptococcus mutans, Actinobacillus pleuropneumoniae]; ATP + phenylalanine + threonine -> ADP + phosphate + L-phenylalanyl-L-threonine (assay at pH 8.0, 37°C) [Streptococcus mutans]; ATP + phenylalanine + valine -> ADP + phosphate + L-phenylalanyl-L-valine (assay at pH 8.0, 37°C) [Actinobacillus pleuropneumoniae]; ATP + serine + alanine -> ADP + phosphate + L-serinyl-L-alanine (assay at pH 8.0, 37°C) [Streptococcus mutans]; ATP + serine + serine -> ADP + phosphate + L-serinyl-L-serine (assay at pH 8.0, 37°C) [Streptococcus mutans]; ATP + tryptophan + alanine -> ADP + phosphate + L-tryptophanyl-L-alanine (assay at pH 8.0, 37°C) [Streptococcus mutans, Actinobacillus pleuropneumoniae, Streptococcus pneumoniae]; ATP + tryptophan + cysteine -> ADP + phosphate + L-tryptophanyl-L-cysteine (assay at pH 8.0, 37°C) [Actinobacillus pleuropneumoniae, Streptococcus pneumoniae]; ATP + tryptophan + isoleucine -> ADP + phosphate + L-tryptophanyl-L-isoleucine (assay at pH 8.0, 37°C) [Actinobacillus pleuropneumoniae]; ATP + tryptophan + leucine -> ADP + phosphate + L-tryptophanyl-L-leucine (assay at pH 8.0, 37°C) [Actinobacillus pleuropneumoniae]; ATP + tryptophan + methionine -> ADP + phosphate + L-tryptophanyl-L-methionine (assay at pH 8.0, 37°C) [Actinobacillus pleuropneumoniae]; ATP + tryptophan + phenylalanine -> ADP + phosphate + L-tryptophanyl-L-phenylalanine (assay at pH 8.0, 37°C) [Actinobacillus pleuropneumoniae]; ATP + tryptophan + serine -> ADP + phosphate + L-tryptophanyl-L-serine (assay at pH 8.0, 37°C) [Streptococcus mutans, Actinobacillus pleuropneumoniae]; ATP + tryptophan + threonine -> ADP + phosphate + L-tryptophanyl-L-threonine (assay at pH 8.0, 37°C) [Streptococcus mutans]; ATP + tryptophan + tryptophan -> ADP + phosphate + L-tryptophanyl-L-tryptophan (assay at pH 8.0, 37°C) [Actinobacillus pleuropneumoniae]; ATP + tryptophan + valine -> ADP + phosphate + L-tryptophanyl-L-valine (assay at pH 8.0, 37°C) [Actinobacillus pleuropneumoniae]; ATP + tyrosine + alanine -> ADP + phosphate + L-tyrosinyl-L-alanine (assay at pH 8.0, 37°C) [Streptococcus mutans, Actinobacillus pleuropneumoniae]; ATP + tyrosine + cysteine -> ADP + phosphate + L-tyrosinyl-L-cysteine (assay at pH 8.0, 37°C) [Actinobacillus pleuropneumoniae]; ATP + tyrosine + methionine -> ADP + phosphate + L-tyrosinyl-L-methionine (assay at pH 8.0, 37°C) [Actinobacillus pleuropneumoniae]; ATP + tyrosine + phenylalanine -> ADP + phosphate + L-tyrosinyl-L-phenylalanine (assay at pH 8.0, 37°C) [Actinobacillus pleuropneumoniae]; ATP + tyrosine + serine -> ADP + phosphate + L-tyrosinyl-L-serine (assay at pH 8.0, 37°C) [Streptococcus mutans]; ATP + valine + alanine -> ADP + phosphate + L-valinyl-L-alanine (assay at pH 8.0, 37°C) [Streptococcus mutans]; ATP + valine + serine -> ADP + phosphate + L-valinyl-L-serine (assay at pH 8.0, 37°C) [Streptococcus mutans]
pH optimum: 8 (assay at) [Streptococcus mutans, Actinobacillus pleuropneumoniae, Treponema denticola, Photorhabdus laumondii subsp. laumondii, Streptococcus pneumoniae]
Temperature optimum: 37 °C (assay at) [Streptococcus mutans, Actinobacillus pleuropneumoniae, Treponema denticola, Photorhabdus laumondii subsp. laumondii, Streptococcus pneumoniae]
Cloning: expression in Escherichia coli [Streptococcus mutans, Actinobacillus pleuropneumoniae, Treponema denticola, Photorhabdus laumondii subsp. laumondii, Streptococcus pneumoniae]
Purification: His Trap [Streptococcus mutans, Actinobacillus pleuropneumoniae, Treponema denticola, Photorhabdus laumondii subsp. laumondii, Streptococcus pneumoniae]
Names used: L-amino acid alpha-ligase [Streptococcus mutans, Actinobacillus pleuropneumoniae, Treponema denticola, Photorhabdus laumondii subsp. laumondii, Streptococcus pneumoniae]; LAL [Streptococcus mutans, Actinobacillus pleuropneumoniae, Treponema denticola, Photorhabdus laumondii subsp. laumondii, Streptococcus pneumoniae]

Suzuki, M.; Takahashi, Y.; Noguchi, A.; Arai, T.; Yagasaki, M.; Kino, K.; Saito, J. The structure of L-amino-acid ligase from Bacillus licheniformis (2012), Acta Crystallogr. Sect. D, 68, 1535-1540.
Organisms: Bacillus licheniformis, Bacillus licheniformis NBRC 12200
Protein: BL00235 (Q65D11) (gene BL00235) [Bacillus licheniformis, Bacillus licheniformis NBRC 12200]
Natural substrates and products: ATP + an L-amino acid + an L-amino acid -> ADP + phosphate + L-aminoacyl-L-amino acid [Bacillus licheniformis, Bacillus licheniformis NBRC 12200]
Substrates and products: ATP + an L-amino acid + an L-amino acid -> ADP + phosphate + L-aminoacyl-L-amino acid (the enzyme catalyzes the formation of an alpha-peptide bond between two L-amino acids in an ATP-dependent manner) [Bacillus licheniformis, Bacillus licheniformis NBRC 12200]
Cofactors: ATP (ATP-binding site structure, overview) [Bacillus licheniformis]
Metals and ions: Mg2+ (required) [Bacillus licheniformis]
Function: evolution (the enzyme belongs to the ATP-grasp superfamily) [Bacillus licheniformis]; molecular basis of the substrate specificity, overview, ATP- and dipeptide-binding site structures, overview [Bacillus licheniformis]
Crystal structure: purified recombinant wild-type and selenomethionine-labeled LAL BL00235s, sitting drop vapour diffusion method, mixing of 00.001 ml of protein solution consisting of 8 mg/ml protein, 1.6 mM ADP, 1.6 mM Met-Ala dipeptide, with 0.001 ml of reservoir solution containing 100 mM CaCl2, 24-27% w/v PEG MME 550, 4% v/v 2-propanol, and 100 mM imidazole, pH 6.5, and equilibration against 0.3 ml of reservoir solution, at room temperature, X-ray diffraction structure determination and analysis at 1.9 A and 1.6 A resolution, respectively, multi-wavelength anomalous dispersion method [Bacillus licheniformis]
Cloning: gene BL00235, expression of wild-type enzyme in Escherichia coli strain BL21(DE3) and of selenomethionine-labeled enzyme in Escherichia coli strain B834(DE3) [Bacillus licheniformis]
Purification: recombinant wild-type enzyme and selenomethionine-labeled enzyme from Escherichia coli by anion exchange and hydrophobic interaction chromatography, followed by another step of anion exchange chromatography and gel filtration [Bacillus licheniformis]
Names used: L-amino-acid ligase [Bacillus licheniformis]; LAL [Bacillus licheniformis]; LAL BL00235 [Bacillus licheniformis]

Tsuda, T.; Suzuki, T.; Kojima, S. Crystallization and preliminary X-ray diffraction analysis of Bacillus subtilis YwfE, an L-amino-acid ligase (2012), Acta Crystallogr. Sect. F, 68, 203-206.
Organisms: Bacillus subtilis, Bacillus subtilis 168
Protein: bacD (P39641) [Bacillus subtilis, Bacillus subtilis 168]
Variants: generation of a deletion mutant comprising residues Lys4-Tyr468 [Bacillus subtilis]
Subunits: dimer (2 * 55000, SDS-PAGE) [Bacillus subtilis]
Molecular weight: 55000 Da (2 * 55000, SDS-PAGE) [Bacillus subtilis]; 105000 Da (gel filtration) [Bacillus subtilis]
Crystal structure: purified wild-type and selenomethionine-labeled YwfE in complex with ADP, MgCl2 and dipeptide L-Ala-L-Gln, hanging drop vapour diffusion method, mixing of 0.002 ml of protein solution containing 8 mg/ml protein, 10 mM ADP, 10 mM MgCl2, 100 mM L-Ala-L-Gln with 0.002 ml reservoir solution, equilibration against 0.5 ml of reservoir solution, the deletion-mutant crystals are grown in reservoir solution consisting of 17% w/v PEG 3350, 0.3 M NaCl, 0.1 M MES-NaOH, pH 6.75, 5% v/v ethylene glycol, 1 mM DTT, X-ray diffraction structure determination and analysis at 1.9 A and 2.8 A, respectively [Bacillus subtilis]
Purification: recombinant N-terminally GST-tagged wild-type and mutant enzymes (deletion mutant comprising residues Lys4-Tyr468) from Escherichia coli strain ArcticExpress RIL cells (DE3) by glutathione affinity chromatography, tag cleavage by PreScission protease, dialysis and removal of the tag by glutathione affinity chromatography, followed by ultrafiltration and gel filtration, recombinant selenomethionine-labeled enzyme from Escherichia coli strain B834(DE3) purified by the same procedure [Bacillus subtilis]
Names used: BacD [Bacillus subtilis]; YwfE [Bacillus subtilis]

Arai, T.; Arimura, Y.; Ishikura, S.; Kino, K. L-amino acid ligase from Pseudomonas syringae producing tabtoxin can be used for enzymatic synthesis of various functional peptides (2013), Appl. Environ. Microbiol., 79, 5023-5029.
Organisms: Pseudomonas syringae, Pseudomonas syringae NBRC 14081
Protein: tabS (Q842E2) (gene tabS) [Pseudomonas syringae, Pseudomonas syringae NBRC 14081]
Natural substrates and products: ATP + an L-amino acid + an L-amino acid -> ADP + phosphate + L-aminoacyl-L-amino acid [Pseudomonas syringae, Pseudomonas syringae NBRC 14081]; the enzyme TabS shows very broad substrate specificity, overview [Pseudomonas syringae, Pseudomonas syringae NBRC 14081]
Substrates and products: ATP + beta-alanine + beta-alanine -> ADP + phosphate + beta-alanyl-beta-alanine [Pseudomonas syringae]; ATP + cis-4-hydroxy-L-proline + L-threonine -> ADP + phosphate + cis-4-hydroxy-L-prolyl-L-threonine [Pseudomonas syringae]; ATP + L-arginine + beta-alanine -> ADP + phosphate + beta-alanyl-L-arginine [Pseudomonas syringae]; ATP + L-arginine + L-phenylalanine -> ADP + phosphate + L-arginyl-L-phenylalanine [Pseudomonas syringae]; ATP + L-asparagine + L-glutamine -> ADP + phosphate + L-asparaginyl-L-glutamine [Pseudomonas syringae]; ATP + L-asparagine + L-isoleucine -> ADP + phosphate + L-asparaginyl-L-isoleucine [Pseudomonas syringae]; ATP + L-asparagine + L-leucine -> ADP + phosphate + L-asparaginyl-L-leucine [Pseudomonas syringae, Pseudomonas syringae NBRC 14081]; ATP + L-asparagine + L-serine -> ADP + phosphate + L-asparaginyl-L-serine [Pseudomonas syringae]; ATP + L-asparagine + L-threonine -> ADP + phosphate + L-asparaginyl-L-threonine [Pseudomonas syringae]; ATP + L-asparagine + L-valine -> ADP + phosphate + L-asparaginyl-L-valine [Pseudomonas syringae]; ATP + L-aspartate + L-alanine -> ADP + phosphate + L-aspartyl-L-alanine [Pseudomonas syringae]; ATP + L-aspartate + L-isoleucine -> ADP + phosphate + L-aspartyl-L-isoleucine [Pseudomonas syringae]; ATP + L-aspartate + L-leucine -> ADP + phosphate + L-aspartyl-L-leucine [Pseudomonas syringae]; ATP + L-aspartate + L-methionine -> ADP + phosphate + L-aspartyl-L-methionine [Pseudomonas syringae]; ATP + L-azetidine-2-carboxylate + L-threonine -> ADP + phosphate + L-azetidine-2-carboxyl-L-threonine [Pseudomonas syringae]; ATP + L-glutamate + beta-alanine -> ADP + phosphate + beta-alanyl-L-glutamine [Pseudomonas syringae]; ATP + L-glutamate + L-methionine -> ADP + phosphate + L-glutamyl-L-methionine [Pseudomonas syringae]; ATP + L-glutamine + L-alanine -> ADP + phosphate + L-glutaminyl-L-alanine [Pseudomonas syringae, Pseudomonas syringae NBRC 14081]; ATP + L-glutamine + L-arginine -> ADP + phosphate + L-glutaminyl-L-arginine [Pseudomonas syringae]; ATP + L-glutamine + L-histidine -> ADP + phosphate + L-glutaminyl-L-histidine [Pseudomonas syringae]; ATP + L-glutamine + L-isoleucine -> ADP + phosphate + L-glutaminyl-L-isoleucine [Pseudomonas syringae]; ATP + L-glutamine + L-leucine -> ADP + phosphate + L-glutaminyl-L-leucine [Pseudomonas syringae, Pseudomonas syringae NBRC 14081]; ATP + L-glutamine + L-methionine -> ADP + phosphate + L-glutaminyl-L-methionine [Pseudomonas syringae]; ATP + L-glutamine + L-serine -> ADP + phosphate + L-glutaminyl-L-serine [Pseudomonas syringae]; ATP + L-glutamine + L-threonine -> ADP + phosphate + L-glutaminyl-L-threonine [Pseudomonas syringae]; ATP + L-glutamine + L-tryptophan -> ADP + phosphate + L-glutaminyl-L-tryptophan [Pseudomonas syringae]; ATP + L-glutamine + L-valine -> ADP + phosphate + L-glutaminyl-L-valine [Pseudomonas syringae]; ATP + L-isoleucine + beta-alanine -> ADP + phosphate + beta-alanyl-L-isoleucine [Pseudomonas syringae]; ATP + L-leucine + beta-alanine -> ADP + phosphate + beta-alanyl-L-leucine [Pseudomonas syringae]; ATP + L-leucine + L-isoleucine -> ADP + phosphate + L-leucyl-L-isoleucine [Pseudomonas syringae]; ATP + L-leucine + L-serine -> ADP + phosphate + L-leucyl-L-serine [Pseudomonas syringae]; ATP + L-methionine + beta-alanine -> ADP + phosphate + beta-alanyl-L-methionine [Pseudomonas syringae]; ATP + L-phenylalanine + glycine -> ADP + phosphate + L-phenylalanylglycine [Pseudomonas syringae]; ATP + L-phenylalanine + L-alanine -> ADP + phosphate + L-phenylalanyl-L-alanine [Pseudomonas syringae]; ATP + L-phenylalanine + L-arginine -> ADP + phosphate + L-phenylalanyl-L-arginine [Pseudomonas syringae]; ATP + L-phenylalanine + L-asparagine -> ADP + phosphate + L-phenylalanyl-L-asparagine [Pseudomonas syringae]; ATP + L-phenylalanine + L-glutamine -> ADP + phosphate + L-phenylalanyl-L-glutamine [Pseudomonas syringae]; ATP + L-phenylalanine + L-histidine -> ADP + phosphate + L-phenylalanyl-L-histidine [Pseudomonas syringae]
Substrates and products: ATP + L-phenylalanine + L-isoleucine -> ADP + phosphate + L-phenylalanyl-L-isoleucine [Pseudomonas syringae]; ATP + L-phenylalanine + L-leucine -> ADP + phosphate + L-phenylalanyl-L-leucine [Pseudomonas syringae]; ATP + L-phenylalanine + L-lysine -> ADP + phosphate + L-phenylalanyl-L-lysine [Pseudomonas syringae]; ATP + L-phenylalanine + L-methionine -> ADP + phosphate + L-phenylalanyl-L-methionine [Pseudomonas syringae]; ATP + L-phenylalanine + L-phenylalanine -> ADP + phosphate + L-phenylalanyl-L-phenylalanine [Pseudomonas syringae]; ATP + L-phenylalanine + L-proline -> ADP + phosphate + L-phenylalanyl-L-proline [Pseudomonas syringae]; ATP + L-phenylalanine + L-serine -> ADP + phosphate + L-phenylalanyl-L-serine [Pseudomonas syringae]; ATP + L-phenylalanine + L-threonine -> ADP + phosphate + L-phenylalanyl-L-threonine [Pseudomonas syringae]; ATP + L-phenylalanine + L-tryptophan -> ADP + phosphate + L-phenylalanyl-L-tryptophan [Pseudomonas syringae]; ATP + L-phenylalanine + L-valine -> ADP + phosphate + L-phenylalanyl-L-valine [Pseudomonas syringae]; ATP + L-pipecolic acid + L-threonine -> ADP + phosphate + L-pipecoloyl-L-threonine [Pseudomonas syringae]; ATP + L-proline + beta-alanine -> ADP + phosphate + beta-alanyl-L-proline [Pseudomonas syringae]; ATP + L-proline + glycine -> ADP + phosphate + L-prolylglycine [Pseudomonas syringae]; ATP + L-proline + L-alanine -> ADP + phosphate + L-prolyl-L-alanine [Pseudomonas syringae]; ATP + L-proline + L-asparagine -> ADP + phosphate + L-prolyl-L-asparagine [Pseudomonas syringae]; ATP + L-proline + L-aspartate -> ADP + phosphate + L-prolyl-L-aspartate [Pseudomonas syringae]; ATP + L-proline + L-glutamate -> ADP + phosphate + L-prolyl-L-glutamate [Pseudomonas syringae]; ATP + L-proline + L-glutamine -> ADP + phosphate + L-prolyl-L-glutamine [Pseudomonas syringae]; ATP + L-proline + L-isoleucine -> ADP + phosphate + L-prolyl-L-isoleucine [Pseudomonas syringae]; ATP + L-proline + L-leucine -> ADP + phosphate + L-prolyl-L-leucine [Pseudomonas syringae]; ATP + L-proline + L-methionine -> ADP + phosphate + L-prolyl-L-methionine [Pseudomonas syringae]; ATP + L-proline + L-serine -> ADP + phosphate + L-prolyl-L-serine [Pseudomonas syringae]; ATP + L-proline + L-threonine -> ADP + phosphate + L-prolyl-L-threonine [Pseudomonas syringae]; ATP + L-proline + L-valine -> ADP + phosphate + L-prolyl-L-valine [Pseudomonas syringae]; ATP + L-threonine + beta-alanine -> ADP + phosphate + beta-alanyl-L-threonine [Pseudomonas syringae]; ATP + L-tryptophan + beta-alanine -> ADP + phosphate + beta-alanyl-L-tryptophan [Pseudomonas syringae]; ATP + L-tryptophan + glycine -> ADP + phosphate + L-tryptophylglycine [Pseudomonas syringae]; ATP + L-tryptophan + L-alanine -> ADP + phosphate + L-tryptophyl-L-alanine [Pseudomonas syringae]; ATP + L-tryptophan + L-arginine -> ADP + phosphate + L-tryptophyl-L-arginine [Pseudomonas syringae]; ATP + L-tryptophan + L-asparagine -> ADP + phosphate + L-tryptophyl-L-asparagine [Pseudomonas syringae]; ATP + L-tryptophan + L-aspartate -> ADP + phosphate + L-tryptophyl-L-aspartate [Pseudomonas syringae]; ATP + L-tryptophan + L-glutamate -> ADP + phosphate + L-tryptophyl-L-glutamate [Pseudomonas syringae]; ATP + L-tryptophan + L-glutamine -> ADP + phosphate + L-tryptophyl-L-glutamine [Pseudomonas syringae]; ATP + L-tryptophan + L-histidine -> ADP + phosphate + L-tryptophyl-L-histidine [Pseudomonas syringae]; ATP + L-tryptophan + L-isoleucine -> ADP + phosphate + L-tryptophyl-L-isoleucine [Pseudomonas syringae]; ATP + L-tryptophan + L-leucine -> ADP + phosphate + L-tryptophyl-L-leucine [Pseudomonas syringae]; ATP + L-tryptophan + L-lysine -> ADP + phosphate + L-tryptophyl-L-lysine [Pseudomonas syringae]; ATP + L-tryptophan + L-methionine -> ADP + phosphate + L-tryptophyl-L-methionine [Pseudomonas syringae]; ATP + L-tryptophan + L-proline -> ADP + phosphate + L-tryptophyl-L-proline [Pseudomonas syringae]; ATP + L-tryptophan + L-serine -> ADP + phosphate + L-tryptophyl-L-serine [Pseudomonas syringae]
Substrates and products: ATP + L-tryptophan + L-threonine -> ADP + phosphate + L-tryptophyl-L-threonine [Pseudomonas syringae]; ATP + L-tryptophan + L-tryptophan -> ADP + phosphate + L-tryptophyl-L-tryptophan [Pseudomonas syringae]; ATP + L-tryptophan + L-valine -> ADP + phosphate + L-tryptophyl-L-valine [Pseudomonas syringae]; ATP + L-tyrosine + L-arginine -> ADP + phosphate + L-tyrosyl-L-arginine [Pseudomonas syringae]; ATP + L-tyrosine + L-glutamine -> ADP + phosphate + L-tyrosyl-L-glutamine [Pseudomonas syringae]; ATP + L-tyrosine + L-histidine -> ADP + phosphate + L-tyrosyl-L-histidine [Pseudomonas syringae]; ATP + L-tyrosine + L-isoleucine -> ADP + phosphate + L-tyrosyl-L-isoleucine [Pseudomonas syringae]; ATP + L-tyrosine + L-methionine -> ADP + phosphate + L-tyrosyl-L-methionine [Pseudomonas syringae]; ATP + L-tyrosine + L-phenylalanine -> ADP + phosphate + L-tyrosyl-L-phenylalanine [Pseudomonas syringae]; ATP + L-tyrosine + L-proline -> ADP + phosphate + L-tyrosyl-L-proline [Pseudomonas syringae]; ATP + L-tyrosine + L-threonine -> ADP + phosphate + L-tyrosyl-L-threonine [Pseudomonas syringae]; ATP + L-tyrosine + L-tryptophan -> ADP + phosphate + L-tyrosyl-L-tryptophan [Pseudomonas syringae]; ATP + L-tyrosine + L-valine -> ADP + phosphate + L-tyrosyl-L-valine [Pseudomonas syringae]; ATP + L-valine + beta-alanine -> ADP + phosphate + beta-alanyl-L-valine [Pseudomonas syringae]; ATP + trans-4-hydroxy-L-proline + L-threonine -> ADP + phosphate + trans-4-hydroxy-L-prolyl-L-threonine [Pseudomonas syringae]
Cofactors: ATP [Pseudomonas syringae]
Metals and ions: Mg2+ (required) [Pseudomonas syringae]
pH optimum: 9-9.5 [Pseudomonas syringae]
pH range: 7-10 (activity range, profile overview) [Pseudomonas syringae]
Temperature optimum: 35 °C [Pseudomonas syringae]
Temperature range: 10-50 °C (activity range, profile overview) [Pseudomonas syringae]
Cloning: gene tabS, overexpression in Escherichia coli [Pseudomonas syringae]
Application: synthesis (Lal is a promising enzyme to achieve cost-effective synthesis) [Pseudomonas syringae]
Names used: L-amino acid ligase [Pseudomonas syringae]; LAL [Pseudomonas syringae]; TabS [Pseudomonas syringae]